Candidate Homo sapiens genes, from OCR of the figure and alias matching: PIGF, VEGFB, VEGFA, VEGFC, MAPKAPK2, MAPKAPK3

Caption: VEGF signaling pathway induces the process of angiogenesis. (Reprint with permission from Ref. (Teng et al., 2024).)
Paper: Breaking hypoxic barrier: Oxygen-supplied nanomaterials for enhanced T cell-mediated tumor immunotherapy. Shuo Xiang, et al. Int J Pharm X. 2025 Dec;10(NA). PMC12495343, F10
Pathway figure: VEGF signaling pathway induces the process of angiogenesis
